sphingolipid 8-(E/Z)-desaturase
Rhea reaction RHEA:46268

Enzyme classification: EC 1.14.19.29, sphingolipid 8-(E/Z)-desaturase
Equation: an N-acyl-(4R)-4-hydroxysphinganine + 2 Fe(II)-[cytochrome b5] + O2 + 2 H(+) = a (4R,8E)-4-hydroxysphingenine ceramide + 2 Fe(III)-[cytochrome b5] + 2 H2O
Participants:
- an N-acyl-(4R)-4-hydroxysphinganine [N-acylphytosphingosine]: CHEBI:31998; formula C19H38NO4R, charge 0; SMILES *C(=O)N[C@@H](CO)[C@H](O)[C@H](O)CCCCCCCCCCCCCC
- O2 [dioxygen]: CHEBI:15379; formula O2, charge 0; SMILES O=O
- 2 x Fe(II)-[cytochrome b5]: GENERIC:10438; reactive part Fe(2+) (CHEBI:29033)
- 2 x H(+) [hydron]: CHEBI:15378; formula H, charge 1; SMILES [H+]
- a (4R,8E)-4-hydroxysphingenine ceramide [N-acyl-Δ8-phytosphingenine]: CHEBI:50934; formula C19H36NO4R, charge 0; SMILES *C(=O)N[C@@H](CO)[C@H](O)[C@H](O)CCC/C=C/CCCCCCCCC
- 2 x Fe(III)-[cytochrome b5]: GENERIC:10439; reactive part Fe(3+) (CHEBI:29034)
- 2 x H2O [water]: CHEBI:15377; formula H2O, charge 0; SMILES O
Reaction SMILES (left to right): *C(=O)N[C@@H](CO)[C@H](O)[C@H](O)CCCCCCCCCCCCCC.[Fe+2].[Fe+2].O=O.[H+].[H+]>>*C(=O)N[C@@H](CO)[C@H](O)[C@H](O)CCC/C=C/CCCCCCCCC.[Fe+3].[Fe+3].[H]O[H].[H]O[H]
Status: approved, chemically balanced.
Gene Ontology function: GO:0052631 sphingolipid 8-(E/Z)-desaturase activity
Cross-references: MetaCyc RXN-7798; KEGG R11009
Specific form of: an N-acyl-(4R)-4-hydroxysphinganine + AH2 + O2 = a (4R,8E)-4-hydroxysphingenine ceramide + A + 2 H2O (RHEA:25828)

Enzymes curated in Swiss-Prot (4 proteins, 3 organisms):
- Arabidopsis thaliana (Mouse-ear cress): SLD2, Delta(8)-fatty-acid desaturase 2 (Q3EBF7; experimental; PMID:22023480); SLD1, Delta(8)-fatty-acid desaturase 1 (Q9ZRP7; experimental; PMID:22023480, PMID:9786850)
- Borago officinalis (Bourrache) (Borage): sld1, Delta(8)-fatty-acid desaturase (Q9FR82; experimental; PMID:11368168)
- Helianthus annuus (Common sunflower): sld1, Delta(8)-fatty-acid desaturase (Q43469; experimental; PMID:11171153, PMID:12203571, PMID:20575587)

Literature: PMID:11171153, PMID:15978045, PMID:19047747, PMID:10328826, PMID:12203571, PMID:12402089, PMID:17600137, PMID:22023480, PMID:20575587, PMID:11368168, PMID:9786850
